Curated chemical-gene interactions, Comparative Toxicogenomics Database
Organism: Mus musculus

The compound results in increased activity of protein:
- Casp3 (PMID 26593444)

The compound results in decreased expression of mRNA:
- Myc (PMID 26593444)

Interactions in context:
- oltipraz affects the reaction [the compound affects the reaction [INS2 protein affects the expression of ACE mRNA]] (PMID 29211853)
- oltipraz affects the reaction [the compound affects the reaction [INS2 protein affects the expression of ACE protein]] (PMID 29211853)
- the compound affects the reaction [INS2 protein affects the expression of ACE mRNA] (PMID 29211853)
- the compound affects the reaction [INS2 protein affects the expression of ACE protein] (PMID 29211853)
- oltipraz affects the reaction [the compound affects the reaction [INS2 protein affects the expression of ACE2 mRNA]] (PMID 29211853)
- oltipraz affects the reaction [the compound affects the reaction [INS2 protein affects the expression of ACE2 protein]] (PMID 29211853)
- the compound affects the reaction [INS2 protein affects the expression of ACE2 mRNA] (PMID 29211853)
- the compound affects the reaction [INS2 protein affects the expression of ACE2 protein] (PMID 29211853)
- oltipraz affects the reaction [the compound affects the reaction [INS2 protein affects the expression of AGT mRNA]] (PMID 29211853)
- oltipraz affects the reaction [the compound affects the reaction [INS2 protein affects the expression of AGT protein]] (PMID 29211853)
- the compound affects the reaction [INS2 protein affects the expression of AGT mRNA] (PMID 29211853)
- the compound affects the reaction [INS2 protein affects the expression of AGT protein] (PMID 29211853)
- the compound inhibits the reaction [Palmitic Acid results in decreased expression of ATG7 protein] (PMID 30208301)
- the compound inhibits the reaction [[Cholesterol, Dietary co-treated with Dietary Fats] results in decreased expression of BECN1 protein] (PMID 30208301)
- the compound inhibits the reaction [Palmitic Acid results in decreased expression of BECN1 protein] (PMID 30208301)
- the compound inhibits the reaction [[Cholesterol, Dietary co-treated with Dietary Fats] results in increased expression of CD36 protein] (PMID 30208301)
- the compound inhibits the reaction [Palmitic Acid results in increased expression of CD36 protein] (PMID 30208301)
- the compound inhibits the reaction [Palmitic Acid results in increased phosphorylation of EIF2S1 protein] (PMID 30208301)
- the compound inhibits the reaction [Palmitic Acid results in increased expression of HSPA5 protein] (PMID 30208301)
- the compound inhibits the reaction [[Cholesterol, Dietary co-treated with Dietary Fats] results in increased expression of INS1 protein] (PMID 30208301)
- oltipraz affects the reaction [the compound affects the reaction [INS2 protein affects the expression of MAS1 mRNA]] (PMID 29211853)
- oltipraz affects the reaction [the compound affects the reaction [INS2 protein affects the expression of MAS1 protein]] (PMID 29211853)
- oltipraz affects the reaction [the compound affects the reaction [INS2 protein affects the expression of NFE2L2 protein]] (PMID 29211853)
- oltipraz inhibits the reaction [the compound affects the reaction [INS2 protein affects the expression of NFE2L2 mRNA]] (PMID 29211853)
- the compound affects the reaction [INS2 protein affects the expression of MAS1 mRNA] (PMID 29211853)
- the compound affects the reaction [INS2 protein affects the expression of MAS1 protein] (PMID 29211853)
- the compound affects the reaction [INS2 protein affects the expression of NFE2L2 mRNA] (PMID 29211853)
- the compound affects the reaction [INS2 protein affects the expression of NFE2L2 protein] (PMID 29211853)
- the compound inhibits the reaction [INS2 protein affects the abundance of angiotensin I (1-7)] (PMID 29211853)
- LEPR affects the abundance of the compound (PMID 20567778)
- the compound inhibits the reaction [Palmitic Acid results in increased phosphorylation of MTOR protein] (PMID 30208301)
- the compound inhibits the reaction [Palmitic Acid results in increased cleavage of PARP1 protein] (PMID 30208301)
- the compound inhibits the reaction [Palmitic Acid results in increased expression of PLIN1 protein] (PMID 30208301)
- the compound inhibits the reaction [[Cholesterol, Dietary co-treated with Dietary Fats] results in increased expression of PPARG protein] (PMID 30208301)
- the compound inhibits the reaction [Palmitic Acid results in increased expression of PPARG protein] (PMID 30208301)
- SLCO1A1 protein affects the abundance of the compound (PMID 21561886)
- the compound inhibits the reaction [[Cholesterol, Dietary co-treated with Dietary Fats] results in increased expression of SQSTM1 protein] (PMID 30208301)
- the compound inhibits the reaction [Palmitic Acid results in increased expression of SQSTM1 protein] (PMID 30208301)
- the compound inhibits the reaction [[Cholesterol, Dietary co-treated with Dietary Fats] results in increased expression of SREBF1 protein] (PMID 30208301)
- the compound inhibits the reaction [Palmitic Acid results in increased expression of SREBF1 protein] (PMID 30208301)

Effects on cell and tissue processes:
- [Doxorubicin affects alkaloid metabolic process] which results in increased abundance of the compound, in Heart (PMID 36100043)
- the compound results in increased apoptotic process, in Colon, Cells, Cultured (PMID 26593444)
- the compound inhibits the reaction [Palmitic Acid results in increased autophagosome organization], in Hepatocytes, Cell Line (PMID 30208301)
- the compound inhibits the reaction [Palmitic Acid results in decreased cell growth], in Hepatocytes, Cell Line (PMID 30208301)
- Fulvestrant inhibits the reaction [the compound results in decreased cell population proliferation], in Colon, Cells, Cultured (PMID 26593444)
- the compound results in decreased cell population proliferation, in Colon, Cells, Cultured (PMID 26593444)
- the compound inhibits the reaction [[Cholesterol, Dietary co-treated with Dietary Fats] results in increased cholesterol biosynthetic process], in Serum (PMID 30208301)
- the compound affects the reaction [INS2 protein affects detection of oxidative stress], in Kidney (PMID 29211853)
- [Podophyllotoxin affects heterocycle metabolic process] which results in decreased abundance of the compound, in Heart (PMID 39706312)
- 3-methyladenine inhibits the reaction [the compound inhibits the reaction [Palmitic Acid results in increased lipid droplet formation]], in Hepatocytes, Cell Line (PMID 30208301)
- Chloroquine inhibits the reaction [the compound inhibits the reaction [Palmitic Acid results in increased lipid droplet formation]], in Hepatocytes, Cell Line (PMID 30208301)
- the compound inhibits the reaction [[Cholesterol, Dietary co-treated with Dietary Fats] results in increased lipid droplet formation], in Liver (PMID 30208301)
- the compound inhibits the reaction [Palmitic Acid results in increased lipid droplet formation], in Hepatocytes, Cell Line (PMID 30208301)
- the compound results in increased negative regulation of mitotic cell cycle, in Colon, Cells, Cultured (PMID 26593444)
- the compound inhibits the reaction [Palmitic Acid results in increased reactive oxygen species biosynthetic process], in Hepatocytes, Cell Line (PMID 30208301)
- the compound affects the reaction [[INS2 protein affects reactive oxygen species metabolic process] which affects the abundance of Reactive Oxygen Species], in Kidney (PMID 29211853)
- [the compound inhibits the reaction [Palmitic Acid affects regulation of autophagy]] which affects regulation of autophagosome maturation, in Hepatocytes, Cell Line (PMID 30208301)
- the compound inhibits the reaction [Palmitic Acid affects regulation of autophagy], in Hepatocytes, Cell Line (PMID 30208301)
- the compound inhibits the reaction [Palmitic Acid affects regulation of mitochondrial membrane potential], in Hepatocytes, Cell Line (PMID 30208301)
- 3-methyladenine inhibits the reaction [the compound inhibits the reaction [Palmitic Acid results in increased triglyceride biosynthetic process]], in Hepatocytes, Cell Line (PMID 30208301)
- ATG7 protein affects the reaction [the compound inhibits the reaction [Palmitic Acid results in increased triglyceride biosynthetic process]], in Hep G2 Cells (PMID 30208301)
- Chloroquine inhibits the reaction [the compound inhibits the reaction [Palmitic Acid results in increased triglyceride biosynthetic process]], in Hepatocytes, Cell Line (PMID 30208301)
- the compound inhibits the reaction [[Cholesterol, Dietary co-treated with Dietary Fats] results in increased triglyceride biosynthetic process], in Serum (PMID 30208301)
- the compound inhibits the reaction [Palmitic Acid results in increased triglyceride biosynthetic process], in Hepatocytes, Cell Line (PMID 30208301)
- the compound inhibits the reaction [Palmitic Acid results in increased triglyceride biosynthetic process], in Hep G2 Cells (PMID 30208301)

Compound: trigonelline (MeSH C009560)
